EC 1.1.99.29: pyranose dehydrogenase (acceptor) (BRENDA) (part 2 of 5)
Reaction: a pyranose + acceptor = a pyranos-2-ulose (or a pyranos-3-ulose or a pyranos-2,3-diulose) + reduced acceptor
KM in Leucoagaricus meleagris: 40.1 mM for D-galactose (isoform PDH2, with ferrocenium ion as cosubstrate, at pH 7.5 and 30°C) [Graf 2017]; 54.6 mM for maltotriose (isoform PDH2, with ferrocenium ion as cosubstrate, at pH 7.5 and 30°C) [Graf 2017]; 62.5 mM for maltotriose (isoform PDH1, with ferrocenium ion as cosubstrate, at pH 7.5 and 30°C) [Graf 2017]; 76.7 mM for lactose (isoform PDH1, with ferrocenium ion as cosubstrate, at pH 7.5 and 30°C) [Graf 2017]; 94 mM for D-mannose (isoform PDH1, with ferrocenium ion as cosubstrate, at pH 7.5 and 30°C) [Graf 2017]; 113 mM for D-allose (isoform PDH2, with ferrocenium ion as cosubstrate, at pH 7.5 and 30°C) [Graf 2017]; 154 mM for maltotriose (isoform PDH3, with ferrocenium ion as cosubstrate, at pH 7.5 and 30°C) [Graf 2017]; 181 mM for D-allose (isoform PDH3, with ferrocenium ion as cosubstrate, at pH 7.5 and 30°C) [Graf 2017]; 185 mM for D-mannose (isoform PDH3, with ferrocenium ion as cosubstrate, at pH 7.5 and 30°C) [Graf 2017]; 235 mM for lactose (isoform PDH3, with ferrocenium ion as cosubstrate, at pH 7.5 and 30°C) [Graf 2017]; 2288 mM for lactose (isoform PDH2, with ferrocenium ion as cosubstrate, at pH 7.5 and 30°C) [Graf 2017]; 0.1 mM for ferrocenium ion (mutant enzyme N75G/N175Q/N252Q, at pH 7.5 and 30°C) [Gonaus 2017]; 0.11 mM for ferrocenium ion (mutant enzyme N75G/N175Q, at pH 7.5 and 30°C) [Gonaus 2017]; 0.24 mM for ferrocenium ion (mutant enzyme N75G, at pH 7.5 and 30°C) [Gonaus 2017]; 0.27 mM for ferrocenium ion (wild type enzyme, at pH 7.5 and 30°C) [Gonaus 2017]; 0.29 mM for ferrocenium ion (mutant enzyme N75G/N252Q, at pH 7.5 and 30°C) [Gonaus 2017]; 0.3 mM for ferrocenium ion (mutant enzyme N252Q, at pH 7.5 and 30°C) [Gonaus 2017]; 0.37 mM for ferrocenium ion (mutant enzyme N175Q/N252Q, at pH 7.5 and 30°C) [Gonaus 2017]; 0.39 mM for ferrocenium ion (mutant enzyme N75Q, at pH 7.5 and 30°C) [Gonaus 2017]; 0.58 mM for D-glucose (mutant enzyme N252Q, at pH 7.5 and 30°C) [Gonaus 2017]; 0.72 mM for D-glucose (mutant enzyme N175Q/N252Q, at pH 7.5 and 30°C) [Gonaus 2017]; 0.8 mM for D-galactose (mutant enzyme N252Q, at pH 7.5 and 30°C) [Gonaus 2017]; 0.86 mM for D-galactose (mutant enzyme N175Q/N252Q, at pH 7.5 and 30°C) [Gonaus 2017]; 0.87 mM for D-glucose (wild type enzyme, at pH 7.5 and 30°C) [Gonaus 2017]; 0.88 mM for D-glucose (mutant enzyme N75G/N252Q, at pH 7.5 and 30°C) [Gonaus 2017]; 0.97 mM for D-glucose (mutant enzyme N175Q, at pH 7.5 and 30°C) [Gonaus 2017]; 1 mM for D-galactose (wild type enzyme, at pH 7.5 and 30°C) [Gonaus 2017]
KM in Leucoagaricus meleagris: 1.1 mM for D-galactose (mutant enzyme N175Q, at pH 7.5 and 30°C) [Gonaus 2017]; 1.14 mM for D-galactose (mutant enzyme N75G/N252Q, at pH 7.5 and 30°C) [Gonaus 2017]; 1.5 mM for D-glucose (mutant enzyme N75G/N175Q, at pH 7.5 and 30°C) [Gonaus 2017]; 1.85 mM for D-glucose (mutant enzyme N75G, at pH 7.5 and 30°C) [Gonaus 2017]; 1.94 mM for D-glucose (mutant enzyme N75G/N175Q/N252Q, at pH 7.5 and 30°C) [Gonaus 2017]; 2.19 mM for D-galactose (mutant enzyme N75G, at pH 7.5 and 30°C) [Gonaus 2017]; 3.09 mM for D-galactose (mutant enzyme N75G/N175Q, at pH 7.5 and 30°C) [Gonaus 2017]; 3.55 mM for D-galactose (mutant enzyme N75G/N175Q/N252Q, at pH 7.5 and 30°C) [Gonaus 2017]; 4.74 mM for cellobiose (mutant enzyme N75G/N175Q, at pH 7.5 and 30°C) [Gonaus 2017]; 5.52 mM for cellobiose (mutant enzyme N252Q, at pH 7.5 and 30°C) [Gonaus 2017]; 5.7 mM for cellobiose (mutant enzyme N175Q/N252Q, at pH 7.5 and 30°C) [Gonaus 2017]; 5.72 mM for cellobiose (mutant enzyme N75G/N175Q/N252Q, at pH 7.5 and 30°C) [Gonaus 2017]; 6.38 mM for cellobiose (mutant enzyme N75G/N252Q, at pH 7.5 and 30°C) [Gonaus 2017]; 6.69 mM for cellobiose (wild type enzyme, at pH 7.5 and 30°C) [Gonaus 2017]; 7.1 mM for cellobiose (mutant enzyme N75G, at pH 7.5 and 30°C) [Gonaus 2017]; 8.13 mM for cellobiose (mutant enzyme N175Q, at pH 7.5 and 30°C) [Gonaus 2017]; 74.2 mM for D-mannose (wild type enzyme, at pH 7.5 and 30°C) [Gonaus 2017]; 83.7 mM for D-mannose (mutant enzyme N252Q, at pH 7.5 and 30°C) [Gonaus 2017]; 87.9 mM for D-mannose (mutant enzyme N175Q/N252Q, at pH 7.5 and 30°C) [Gonaus 2017]; 116 mM for D-mannose (mutant enzyme N75G/N252Q, at pH 7.5 and 30°C) [Gonaus 2017]; 142 mM for D-mannose (mutant enzyme N175Q, at pH 7.5 and 30°C) [Gonaus 2017]; 227 mM for D-mannose (mutant enzyme N75G, at pH 7.5 and 30°C) [Gonaus 2017]; 355 mM for D-mannose (mutant enzyme N75G/N175Q, at pH 7.5 and 30°C) [Gonaus 2017]; 380 mM for D-mannose (mutant enzyme N75G/N175Q/N252Q, at pH 7.5 and 30°C) [Gonaus 2017]; 0.02 mM for 2,6-dichlorophenolindophenol (mutant enzyme H103Y, with D-glucose as cosubstrate, at pH 4.0 and 30°C) [Krondorfer 2014b]; 0.095 mM for O2 (wild type enzyme, with D-glucose as cosubstrate, at pH 7.4 and 30°C) [Krondorfer 2014b]; 0.1 mM for ferrocenium ion (mutant enzyme H103Y, with D-glucose as cosubstrate, at pH 8.5 and 30°C) [Krondorfer 2014b]; 0.14 mM for 2,6-dichlorophenolindophenol (wild type enzyme, with D-glucose as cosubstrate, at pH 4.0 and 30°C) [Krondorfer 2014b]
KM in Leucoagaricus meleagris: 0.16 mM for ferrocenium ion (wild type enzyme, with D-glucose as cosubstrate, at pH 8.5 and 30°C) [Krondorfer 2014b]; 0.5 mM for O2 (mutant enzyme H103Y, with D-glucose as cosubstrate, at pH 7.4 and 30°C) [Krondorfer 2014b]; 0.69 mM for D-glucose (wild type enzyme, with ferrocenium ion as cosubstrate, at pH 8.5 and 30°C) [Krondorfer 2014b]; 1.07 mM for D-galactose (wild type enzyme, with ferrocenium ion as cosubstrate, at pH 8.5 and 30°C) [Krondorfer 2014b]; 1.38 mM for 1,4-benzoquinone (wild type enzyme, with D-glucose as cosubstrate, at pH 4.0 and 30°C) [Krondorfer 2014b]; 3.64 mM for 1,4-benzoquinone (mutant enzyme H103Y, with D-glucose as cosubstrate, at pH 4.0 and 30°C) [Krondorfer 2014b]; 3.85 mM for D-glucose (mutant enzyme H103Y, with ferrocenium ion as cosubstrate, at pH 8.5 and 30°C) [Krondorfer 2014b]; 5.29 mM for D-galactose (mutant enzyme H103Y, with ferrocenium ion as cosubstrate, at pH 8.5 and 30°C) [Krondorfer 2014b]; 128 mM for lactose (wild type enzyme, with ferrocenium ion as cosubstrate, at pH 8.5 and 30°C) [Krondorfer 2014b]; 395.9 mM for lactose (mutant enzyme H103Y, with ferrocenium ion as cosubstrate, at pH 8.5 and 30°C) [Krondorfer 2014b]
kcat in Leucoagaricus meleagris: 15.7 s-1 for D-sorbose (ferricenium ion as electron acceptor) [Peterbauer 2009]; 16.5 s-1 for D-fructose (ferricenium ion as electron acceptor) [Peterbauer 2009]; 21.3 s-1 for D-talose (ferricenium ion as electron acceptor) [Peterbauer 2009]; 23.6 s-1 for maltotriose (ferricenium ion as electron acceptor) [Peterbauer 2009]; 29.3 s-1 for D-mannose (ferricenium ion as electron acceptor) [Peterbauer 2009]; 31.4 s-1 for D-ribose (ferricenium ion as electron acceptor) [Peterbauer 2009]; 37.2 s-1 for L-arabinose (ferricenium ion as electron acceptor) [Peterbauer 2009]; 38.4 s-1 for cellobiose (ferricenium ion as electron acceptor) [Peterbauer 2009]; 39.6 s-1 for lactose (ferricenium ion as electron acceptor) [Peterbauer 2009]; 43.2 s-1 for D-maltose (ferricenium ion as electron acceptor) [Peterbauer 2009]; 43.4 s-1 for D-xylose (ferricenium ion as electron acceptor) [Peterbauer 2009]; 45.9 s-1 for D-glucose (ferricenium ion as electron acceptor) [Peterbauer 2009]; 48.5 s-1 for D-galactose (ferricenium ion as electron acceptor) [Peterbauer 2009]; 50.4 s-1 for xylobiose (ferricenium ion as electron acceptor) [Peterbauer 2009]; 12.9 s-1 for 2-chloro-1,4-benzoquinone (recombinant enzyme, with 25 mM D-glucose as cosubstrate, at 30°C in phosphate buffer, pH 5.0) [Pisanelli 2010]; 15.1 s-1 for 2-chloro-1,4-benzoquinone (native enzyme, with 25 mM D-glucose as cosubstrate, at 30°C in phosphate buffer, pH 5.0) [Pisanelli 2010]; 31.9 s-1 for lactose (recombinant enzyme, with 0.4 mM ferricenium ion as the electron acceptor, at 30°C in phosphate buffer, pH 7.5) [Pisanelli 2010]; 37.2 s-1 for L-arabinose (native enzyme, with 0.4 mM ferricenium ion as the electron acceptor, at 30°C in phosphate buffer, pH 7.5) [Pisanelli 2010]; 39.6 s-1 for lactose (native enzyme, with 0.4 mM ferricenium ion as the electron acceptor, at 30°C in phosphate buffer, pH 7.5) [Pisanelli 2010]; 41.5 s-1 for D-xylose (recombinant enzyme, with 0.4 mM ferricenium ion as the electron acceptor, at 30°C in phosphate buffer, pH 7.5) [Pisanelli 2010]; 43.4 s-1 for D-xylose (native enzyme, with 0.4 mM ferricenium ion as the electron acceptor, at 30°C in phosphate buffer, pH 7.5) [Pisanelli 2010]; 45.7 s-1 for L-arabinose (recombinant enzyme, with 0.4 mM ferricenium ion as the electron acceptor, at 30°C in phosphate buffer, pH 7.5) [Pisanelli 2010]; 45.9 s-1 for D-glucose (native enzyme, with 0.4 mM ferricenium ion as the electron acceptor, at 30°C in phosphate buffer, pH 7.5) [Pisanelli 2010]
kcat in Leucoagaricus meleagris: 46.6 s-1 for D-galactose (recombinant enzyme, with 0.4 mM ferricenium ion as the electron acceptor, at 30°C in phosphate buffer, pH 7.5) [Pisanelli 2010]; 48.06 s-1 for D-glucose (recombinant enzyme, with 0.4 mM ferricenium ion as the electron acceptor, at 30°C in phosphate buffer, pH 7.5) [Pisanelli 2010]; 48.5 s-1 for D-galactose (native enzyme, with 0.4 mM ferricenium ion as the electron acceptor, at 30°C in phosphate buffer, pH 7.5) [Pisanelli 2010]; 59 s-1 for 1,4-benzoquinone (recombinant enzyme, with 25 mM D-glucose as cosubstrate, at 30°C in phosphate buffer, pH 2.0) [Pisanelli 2010]; 76 s-1 for 1,4-benzoquinone (native enzyme, with 25 mM D-glucose as cosubstrate, at 30°C in phosphate buffer, pH 2.0) [Pisanelli 2010]; 104 s-1 for ferricenium ion (native enzyme, with 25 mM D-glucose as cosubstrate, at 30°C in phosphate buffer, pH 8.5) [Pisanelli 2010]; 203 s-1 for ferricenium ion (recombinant enzyme, with 25 mM D-glucose as cosubstrate, at 30°C in phosphate buffer, pH 8.5) [Pisanelli 2010]; 15.7 s-1 for L-sorbose (with ferrocenium ion as cosubstrate, pH and temperature not specified in the publication) [Peterbauer 2010]; 16.5 s-1 for D-fructose (with ferrocenium ion as cosubstrate, pH and temperature not specified in the publication) [Peterbauer 2010]; 21.3 s-1 for D-talose (with ferrocenium ion as cosubstrate, pH and temperature not specified in the publication) [Peterbauer 2010]; 23.6 s-1 for maltotriose (with ferrocenium ion as cosubstrate, pH and temperature not specified in the publication) [Peterbauer 2010]; 29.3 s-1 for D-mannose (with ferrocenium ion as cosubstrate, pH and temperature not specified in the publication) [Peterbauer 2010]; 31.4 s-1 for D-ribose (with ferrocenium ion as cosubstrate, pH and temperature not specified in the publication) [Peterbauer 2010]; 37.2 s-1 for L-arabinose (with ferrocenium ion as cosubstrate, pH and temperature not specified in the publication) [Peterbauer 2010]; 38.4 s-1 for cellobiose (with ferrocenium ion as cosubstrate, pH and temperature not specified in the publication) [Peterbauer 2010]; 39.6 s-1 for lactose (with ferrocenium ion as cosubstrate, pH and temperature not specified in the publication) [Peterbauer 2010]; 43.2 s-1 for D-maltose (with ferrocenium ion as cosubstrate, pH and temperature not specified in the publication) [Peterbauer 2010]; 43.4 s-1 for D-xylose (with ferrocenium ion as cosubstrate, pH and temperature not specified in the publication) [Peterbauer 2010]
kcat in Leucoagaricus meleagris: 45.9 s-1 for D-glucose (with ferrocenium ion as cosubstrate, pH and temperature not specified in the publication) [Peterbauer 2010]; 48.5 s-1 for D-galactose (with ferrocenium ion as cosubstrate, pH and temperature not specified in the publication) [Peterbauer 2010]; 50.4 s-1 for xylobiose (with ferrocenium ion as cosubstrate, pH and temperature not specified in the publication) [Peterbauer 2010]; 12.9 s-1 for 2-chloro-1,4-benzoquinone (recombinant enzyme, at pH 5.0 and 30°C) [Sygmund 2012]; 15.1 s-1 for 2-chloro-1,4-benzoquinone (native enzyme, at pH 5.0 and 30°C) [Sygmund 2012]; 34.7 s-1 for L-arabinose (using ferrocenium ion as cosubstrate, recombinant enzyme, at pH 8.5 and 30°C) [Sygmund 2012]; 37.2 s-1 for L-arabinose (using ferrocenium ion as cosubstrate, native enzyme, at pH 8.5 and 30°C) [Sygmund 2012]; 37.8 s-1 for D-glucose (using ferrocenium ion as cosubstrate, recombinant enzyme, at pH 8.5 and 30°C) [Sygmund 2012]; 39.6 s-1 for lactose (using ferrocenium ion as cosubstrate, native enzyme, at pH 8.5 and 30°C) [Sygmund 2012]; 41 s-1 for lactose (using ferrocenium ion as cosubstrate, recombinant enzyme, at pH 8.5 and 30°C) [Sygmund 2012]; 43.4 s-1 for D-xylose (using ferrocenium ion as cosubstrate, native enzyme, at pH 8.5 and 30°C) [Sygmund 2012]; 45.9 s-1 for D-glucose (using ferrocenium ion as cosubstrate, native enzyme, at pH 8.5 and 30°C) [Sygmund 2012]; 47.3 s-1 for D-galactose (using ferrocenium ion as cosubstrate, recombinant enzyme, at pH 8.5 and 30°C) [Sygmund 2012]; 48.5 s-1 for D-galactose (using ferrocenium ion as cosubstrate, native enzyme, at pH 8.5 and 30°C) [Sygmund 2012]; 62.4 s-1 for D-xylose (using ferrocenium ion as cosubstrate, recombinant enzyme, at pH 8.5 and 30°C) [Sygmund 2012]; 65.4 s-1 for 1,4-benzoquinone (recombinant enzyme, at pH 4.0 and 30°C) [Sygmund 2012]; 76 s-1 for 1,4-benzoquinone (native enzyme, at pH 3.0 and 30°C) [Sygmund 2012]; 104 s-1 for ferrocenium ion (native enzyme, at pH 8.5 and 30°C) [Sygmund 2012]; 130 s-1 for ferrocenium ion (recombinant enzyme, at pH 8.5 and 30°C) [Sygmund 2012]; 0.48 s-1 for maltose (isoform PDH3, with ferrocenium ion as cosubstrate, at pH 7.5 and 30°C) [Graf 2017]; 1 s-1 for methyl-alpha-D-glucopyranoside (isoform PDH3, with ferrocenium ion as cosubstrate, at pH 7.5 and 30°C) [Graf 2017]; 3.57 s-1 for 1,4-benzoquinone (isoform PDH3, with D-glucose as cosubstrate, at pH 4.0 and 30°C) [Graf 2017]; 4.28 s-1 for 2,2'-azino-bis[3-ethylbenzothiazoline]-6-sulfonic acid (isoform PDH2, with D-glucose as cosubstrate, at pH 4.0 and 30°C) [Graf 2017]
kcat in Leucoagaricus meleagris: 5.32 s-1 for 2,2'-azino-bis[3-ethylbenzothiazoline]-6-sulfonic acid (isoform PDH3, with D-glucose as cosubstrate, at pH 4.0 and 30°C) [Graf 2017]; 7.57 s-1 for 2,2'-azino-bis[3-ethylbenzothiazoline]-6-sulfonic acid (isoform PDH1, with D-glucose as cosubstrate, at pH 4.0 and 30°C) [Graf 2017]; 7.63 s-1 for maltose (isoform PDH2, with ferrocenium ion as cosubstrate, at pH 7.5 and 30°C) [Graf 2017]; 8.16 s-1 for D-glucose (isoform PDH3, with ferrocenium ion as cosubstrate, at pH 7.5 and 30°C) [Graf 2017]; 9.86 s-1 for ferricenium ion (isoform PDH3, with D-glucose as cosubstrate, at pH 4.0 and 30°C) [Graf 2017]; 16.3 s-1 for maltotriose (isoform PDH3, with ferrocenium ion as cosubstrate, at pH 7.5 and 30°C) [Graf 2017]; 18.4 s-1 for D-allose (isoform PDH1, with ferrocenium ion as cosubstrate, at pH 7.5 and 30°C) [Graf 2017]; 19.3 s-1 for D-galactose (isoform PDH3, with ferrocenium ion as cosubstrate, at pH 7.5 and 30°C) [Graf 2017]; 21.2 s-1 for maltotriose (isoform PDH2, with ferrocenium ion as cosubstrate, at pH 7.5 and 30°C) [Graf 2017]; 23.4 s-1 for 1,4-benzoquinone (isoform PDH2, with D-glucose as cosubstrate, at pH 4.0 and 30°C) [Graf 2017]; 26.5 s-1 for D-mannose (isoform PDH1, with ferrocenium ion as cosubstrate, at pH 7.5 and 30°C) [Graf 2017]; 29.5 s-1 for D-xylose (isoform PDH3, with ferrocenium ion as cosubstrate, at pH 7.5 and 30°C) [Graf 2017]; 33.7 s-1 for lactose (isoform PDH1, with ferrocenium ion as cosubstrate, at pH 7.5 and 30°C) [Graf 2017]; 34.3 s-1 for D-galactose (isoform PDH1, with ferrocenium ion as cosubstrate, at pH 7.5 and 30°C) [Graf 2017]; 34.7 s-1 for D-mannose (isoform PDH3, with ferrocenium ion as cosubstrate, at pH 7.5 and 30°C) [Graf 2017]; 35.3 s-1 for D-allose (isoform PDH3, with ferrocenium ion as cosubstrate, at pH 7.5 and 30°C) [Graf 2017]; 35.7 s-1 for D-glucose (isoform PDH2, with ferrocenium ion as cosubstrate, at pH 7.5 and 30°C) [Graf 2017]; 35.9 s-1 for maltotriose (isoform PDH1, with ferrocenium ion as cosubstrate, at pH 7.5 and 30°C) [Graf 2017]; 40.2 s-1 for D-allose (isoform PDH2, with ferrocenium ion as cosubstrate, at pH 7.5 and 30°C) [Graf 2017]; 41.5 s-1 for methyl-alpha-D-glucopyranoside (isoform PDH1, with ferrocenium ion as cosubstrate, at pH 7.5 and 30°C) [Graf 2017]; 42.2 s-1 for D-glucose (isoform PDH1, with ferrocenium ion as cosubstrate, at pH 7.5 and 30°C) [Graf 2017]; 44.7 s-1 for maltose (isoform PDH1, with ferrocenium ion as cosubstrate, at pH 7.5 and 30°C) [Graf 2017]
kcat in Leucoagaricus meleagris: 48.1 s-1 for ferricenium ion (isoform PDH2, at pH 8.5 and 30°C) [Graf 2017]; 51.3 s-1 for D-xylose (isoform PDH1, with ferrocenium ion as cosubstrate, at pH 7.5 and 30°C) [Graf 2017]; 65.4 s-1 for 1,4-benzoquinone (isoform PDH1, with D-glucose as cosubstrate, at pH 4.0 and 30°C) [Graf 2017]; 75.3 s-1 for lactose (isoform PDH3, with ferrocenium ion as cosubstrate, at pH 7.5 and 30°C) [Graf 2017]; 85 s-1 for methyl-alpha-D-glucopyranoside (isoform PDH2, with ferrocenium ion as cosubstrate, at pH 7.5 and 30°C) [Graf 2017]; 109 s-1 for D-mannose (isoform PDH2, with ferrocenium ion as cosubstrate, at pH 7.5 and 30°C) [Graf 2017]; 130 s-1 for ferricenium ion (isoform PDH1, with D-glucose as cosubstrate, at pH 4.0 and 30°C) [Graf 2017]; 137 s-1 for D-galactose (isoform PDH2, with ferrocenium ion as cosubstrate, at pH 7.5 and 30°C) [Graf 2017]; 146 s-1 for D-xylose (isoform PDH2, with ferrocenium ion as cosubstrate, at pH 7.5 and 30°C) [Graf 2017]; 209 s-1 for lactose (isoform PDH2, with ferrocenium ion as cosubstrate, at pH 7.5 and 30°C) [Graf 2017]; 3-6 s-1 for D-glucose (mutant enzyme N75G/N175Q, at pH 7.5 and 30°C) [Gonaus 2017]; 22.1 s-1 for D-mannose (mutant enzyme N75G, at pH 7.5 and 30°C) [Gonaus 2017]; 25.7 s-1 for D-galactose (mutant enzyme N75G, at pH 7.5 and 30°C) [Gonaus 2017]; 27 s-1 for D-mannose (mutant enzyme N75G/N175Q/N252Q, at pH 7.5 and 30°C) [Gonaus 2017]; 27.4 s-1 for D-mannose (wild type enzyme, at pH 7.5 and 30°C) [Gonaus 2017]; 29.1 s-1 for cellobiose (mutant enzyme N75G/N175Q, at pH 7.5 and 30°C) [Gonaus 2017]; 30.9 s-1 for cellobiose (wild type enzyme, at pH 7.5 and 30°C) [Gonaus 2017]; 31.3 s-1 for cellobiose (mutant enzyme N75G/N252Q, at pH 7.5 and 30°C) [Gonaus 2017]; 31.5 s-1 for D-mannose (mutant enzyme N75G/N252Q, at pH 7.5 and 30°C) [Gonaus 2017]; 31.8 s-1 for D-galactose (wild type enzyme, at pH 7.5 and 30°C) [Gonaus 2017]; 33 s-1 for cellobiose (mutant enzyme N75G, at pH 7.5 and 30°C) [Gonaus 2017]; 33.5 s-1 for D-mannose (mutant enzyme N175Q/N252Q, at pH 7.5 and 30°C) [Gonaus 2017]; 34.2 s-1 for D-galactose (mutant enzyme N75G/N175Q, at pH 7.5 and 30°C) [Gonaus 2017]; 34.7 s-1 for cellobiose (mutant enzyme N75G/N175Q/N252Q, at pH 7.5 and 30°C) [Gonaus 2017]; 35 s-1 for D-mannose (mutant enzyme N75G/N175Q, at pH 7.5 and 30°C) [Gonaus 2017]; 35.2 s-1 for cellobiose (mutant enzyme N175Q/N252Q, at pH 7.5 and 30°C) [Gonaus 2017]; 36.6 s-1 for D-glucose (wild type enzyme, at pH 7.5 and 30°C) [Gonaus 2017]
kcat in Leucoagaricus meleagris: 37.9 s-1 for D-galactose (mutant enzyme N75G/N252Q, at pH 7.5 and 30°C) [Gonaus 2017]; 38.9 s-1 for D-galactose (mutant enzyme N75G/N175Q/N252Q, at pH 7.5 and 30°C) [Gonaus 2017]; 39.3 s-1 for D-galactose (mutant enzyme N175Q/N252Q, at pH 7.5 and 30°C) [Gonaus 2017]; 40.3 s-1 for D-galactose (mutant enzyme N175Q, at pH 7.5 and 30°C) [Gonaus 2017]; 40.8 s-1 for D-mannose (mutant enzyme N175Q, at pH 7.5 and 30°C) [Gonaus 2017]; 40.8 s-1 for D-glucose (mutant enzyme N75G/N252Q, at pH 7.5 and 30°C) [Gonaus 2017]; 41.9 s-1 for D-mannose (mutant enzyme N252Q, at pH 7.5 and 30°C) [Gonaus 2017]; 43.8 s-1 for cellobiose (mutant enzyme N252Q, at pH 7.5 and 30°C) [Gonaus 2017]; 44.8 s-1 for ferrocenium ion (mutant enzyme N75G/N175Q, at pH 7.5 and 30°C) [Gonaus 2017]; 45.3 s-1 for D-glucose (mutant enzyme N75G, at pH 7.5 and 30°C) [Gonaus 2017]; 45.4 s-1 for D-glucose (mutant enzyme N175Q/N252Q, at pH 7.5 and 30°C) [Gonaus 2017]; 45.9 s-1 for D-galactose (mutant enzyme N252Q, at pH 7.5 and 30°C) [Gonaus 2017]; 48.1 s-1 for D-glucose (mutant enzyme N175Q, at pH 7.5 and 30°C) [Gonaus 2017]; 49.7 s-1 for D-glucose (mutant enzyme N75G/N175Q/N252Q, at pH 7.5 and 30°C) [Gonaus 2017]; 50.7 s-1 for ferrocenium ion (mutant enzyme N175Q/N252Q, at pH 7.5 and 30°C) [Gonaus 2017]; 50.8 s-1 for D-glucose (mutant enzyme N252Q, at pH 7.5 and 30°C) [Gonaus 2017]; 54.2 s-1 for ferrocenium ion (mutant enzyme N75G/N175Q/N252Q, at pH 7.5 and 30°C) [Gonaus 2017]; 54.6 s-1 for ferrocenium ion (mutant enzyme N75G/N252Q, at pH 7.5 and 30°C) [Gonaus 2017]; 55.1 s-1 for cellobiose (mutant enzyme N175Q, at pH 7.5 and 30°C) [Gonaus 2017]; 65.8 s-1 for ferrocenium ion (mutant enzyme N75G, at pH 7.5 and 30°C) [Gonaus 2017]; 66.3 s-1 for ferrocenium ion (mutant enzyme N252Q, at pH 7.5 and 30°C) [Gonaus 2017]; 87.4 s-1 for ferrocenium ion (wild type enzyme, at pH 7.5 and 30°C) [Gonaus 2017]; 125 s-1 for ferrocenium ion (mutant enzyme N75Q, at pH 7.5 and 30°C) [Gonaus 2017]; 2.8 s-1 for 2,6-dichlorophenolindophenol (mutant enzyme H103Y, with D-glucose as cosubstrate, at pH 4.0 and 30°C) [Krondorfer 2014b]; 13.6 s-1 for 1,4-benzoquinone (mutant enzyme H103Y, with D-glucose as cosubstrate, at pH 4.0 and 30°C) [Krondorfer 2014b]; 24.7 s-1 for lactose (mutant enzyme H103Y, with ferrocenium ion as cosubstrate, at pH 8.5 and 30°C) [Krondorfer 2014b]; 26 s-1 for ferrocenium ion (mutant enzyme H103Y, with D-glucose as cosubstrate, at pH 8.5 and 30°C) [Krondorfer 2014b]; 27.4 s-1 for D-glucose (mutant enzyme H103Y, with ferrocenium ion as cosubstrate, at pH 8.5 and 30°C) [Krondorfer 2014b]
kcat in Leucoagaricus meleagris: 28.9 s-1 for D-galactose (mutant enzyme H103Y, with ferrocenium ion as cosubstrate, at pH 8.5 and 30°C) [Krondorfer 2014b]; 37.8 s-1 for D-glucose (wild type enzyme, with ferrocenium ion as cosubstrate, at pH 8.5 and 30°C) [Krondorfer 2014b]; 40.7 s-1 for 2,6-dichlorophenolindophenol (wild type enzyme, with D-glucose as cosubstrate, at pH 4.0 and 30°C) [Krondorfer 2014b]; 41 s-1 for lactose (wild type enzyme, with ferrocenium ion as cosubstrate, at pH 8.5 and 30°C) [Krondorfer 2014b]; 47.3 s-1 for D-galactose (wild type enzyme, with ferrocenium ion as cosubstrate, at pH 8.5 and 30°C) [Krondorfer 2014b]; 65.4 s-1 for 1,4-benzoquinone (wild type enzyme, with D-glucose as cosubstrate, at pH 4.0 and 30°C) [Krondorfer 2014b]; 130 s-1 for ferrocenium ion (wild type enzyme, with D-glucose as cosubstrate, at pH 8.5 and 30°C) [Krondorfer 2014b]
kcat/KM in Leucoagaricus meleagris: 0.28 mM-1 s-1 for lactose (recombinant enzyme, with 0.4 mM ferricenium ion as the electron acceptor, at 30°C in phosphate buffer, pH 7.5) [Pisanelli 2010]; 0.29 mM-1 s-1 for lactose (native enzyme, with 0.4 mM ferricenium ion as the electron acceptor, at 30°C in phosphate buffer, pH 7.5) [Pisanelli 2010]; 20.9 mM-1 s-1 for 2-chloro-1,4-benzoquinone (recombinant enzyme, with 25 mM D-glucose as cosubstrate, at 30°C in phosphate buffer, pH 5.0) [Pisanelli 2010]; 22.9 mM-1 s-1 for D-xylose (native enzyme, with 0.4 mM ferricenium ion as the electron acceptor, at 30°C in phosphate buffer, pH 7.5) [Pisanelli 2010]; 25.5 mM-1 s-1 for 2-chloro-1,4-benzoquinone (native enzyme, with 25 mM D-glucose as cosubstrate, at 30°C in phosphate buffer, pH 5.0) [Pisanelli 2010]; 40.3 mM-1 s-1 for D-xylose (recombinant enzyme, with 0.4 mM ferricenium ion as the electron acceptor, at 30°C in phosphate buffer, pH 7.5) [Pisanelli 2010]; 45.7 mM-1 s-1 for D-galactose (recombinant enzyme, with 0.4 mM ferricenium ion as the electron acceptor, at 30°C in phosphate buffer, pH 7.5) [Pisanelli 2010]; 46.2 mM-1 s-1 for D-galactose (native enzyme, with 0.4 mM ferricenium ion as the electron acceptor, at 30°C in phosphate buffer, pH 7.5) [Pisanelli 2010]; 55.9 mM-1 s-1 for D-glucose (recombinant enzyme, with 0.4 mM ferricenium ion as the electron acceptor, at 30°C in phosphate buffer, pH 7.5) [Pisanelli 2010]; 57.3 mM-1 s-1 for 1,4-benzoquinone (recombinant enzyme, with 25 mM D-glucose as cosubstrate, at 30°C in phosphate buffer, pH 2.0) [Pisanelli 2010]; 57.5 mM-1 s-1 for D-glucose (native enzyme, with 0.4 mM ferricenium ion as the electron acceptor, at 30°C in phosphate buffer, pH 7.5) [Pisanelli 2010]; 57.5 mM-1 s-1 for 1,4-benzoquinone (native enzyme, with 25 mM D-glucose as cosubstrate, at 30°C in phosphate buffer, pH 2.0) [Pisanelli 2010]; 61.8 mM-1 s-1 for L-arabinose (recombinant enzyme, with 0.4 mM ferricenium ion as the electron acceptor, at 30°C in phosphate buffer, pH 7.5) [Pisanelli 2010]; 62.1 mM-1 s-1 for L-arabinose (native enzyme, with 0.4 mM ferricenium ion as the electron acceptor, at 30°C in phosphate buffer, pH 7.5) [Pisanelli 2010]; 802 mM-1 s-1 for ferricenium ion (native enzyme, with 25 mM D-glucose as cosubstrate, at 30°C in phosphate buffer, pH 8.5) [Pisanelli 2010]; 923 mM-1 s-1 for ferricenium ion (recombinant enzyme, with 25 mM D-glucose as cosubstrate, at 30°C in phosphate buffer, pH 8.5) [Pisanelli 2010]; 0.11 mM-1 s-1 for D-fructose (with ferrocenium ion as cosubstrate, pH and temperature not specified in the publication) [Peterbauer 2010]
kcat/KM in Leucoagaricus meleagris: 0.11 mM-1 s-1 for L-sorbose (with ferrocenium ion as cosubstrate, pH and temperature not specified in the publication) [Peterbauer 2010]; 0.15 mM-1 s-1 for maltotriose (with ferrocenium ion as cosubstrate, pH and temperature not specified in the publication) [Peterbauer 2010]; 0.27 mM-1 s-1 for D-mannose (with ferrocenium ion as cosubstrate, pH and temperature not specified in the publication) [Peterbauer 2010]; 0.27 mM-1 s-1 for D-talose (with ferrocenium ion as cosubstrate, pH and temperature not specified in the publication) [Peterbauer 2010]; 0.29 mM-1 s-1 for lactose (with ferrocenium ion as cosubstrate, pH and temperature not specified in the publication) [Peterbauer 2010]; 0.52 mM-1 s-1 for D-ribose (with ferrocenium ion as cosubstrate, pH and temperature not specified in the publication) [Peterbauer 2010]; 4.7 mM-1 s-1 for xylobiose (with ferrocenium ion as cosubstrate, pH and temperature not specified in the publication) [Peterbauer 2010]; 5 mM-1 s-1 for D-maltose (with ferrocenium ion as cosubstrate, pH and temperature not specified in the publication) [Peterbauer 2010]; 5.6 mM-1 s-1 for cellobiose (with ferrocenium ion as cosubstrate, pH and temperature not specified in the publication) [Peterbauer 2010]; 22.9 mM-1 s-1 for D-xylose (with ferrocenium ion as cosubstrate, pH and temperature not specified in the publication) [Peterbauer 2010]; 46.2 mM-1 s-1 for D-galactose (with ferrocenium ion as cosubstrate, pH and temperature not specified in the publication) [Peterbauer 2010]; 57.5 mM-1 s-1 for D-glucose (with ferrocenium ion as cosubstrate, pH and temperature not specified in the publication) [Peterbauer 2010]; 62.1 mM-1 s-1 for L-arabinose (with ferrocenium ion as cosubstrate, pH and temperature not specified in the publication) [Peterbauer 2010]; 0.29 mM-1 s-1 for lactose (using ferrocenium ion as cosubstrate, native enzyme, at pH 8.5 and 30°C) [Sygmund 2012]; 0.32 mM-1 s-1 for lactose (using ferrocenium ion as cosubstrate, recombinant enzyme, at pH 8.5 and 30°C) [Sygmund 2012]; 20.9 mM-1 s-1 for 2-chloro-1,4-benzoquinone (recombinant enzyme, at pH 5.0 and 30°C) [Sygmund 2012]; 22.9 mM-1 s-1 for D-xylose (using ferrocenium ion as cosubstrate, native enzyme, at pH 8.5 and 30°C) [Sygmund 2012]; 25.5 mM-1 s-1 for 2-chloro-1,4-benzoquinone (native enzyme, at pH 5.0 and 30°C) [Sygmund 2012]; 32.5 mM-1 s-1 for D-xylose (using ferrocenium ion as cosubstrate, recombinant enzyme, at pH 8.5 and 30°C) [Sygmund 2012]; 44.2 mM-1 s-1 for D-galactose (using ferrocenium ion as cosubstrate, recombinant enzyme, at pH 8.5 and 30°C) [Sygmund 2012]
kcat/KM in Leucoagaricus meleagris: 46.2 mM-1 s-1 for D-galactose (using ferrocenium ion as cosubstrate, native enzyme, at pH 8.5 and 30°C) [Sygmund 2012]; 54.4 mM-1 s-1 for 1,4-benzoquinone (recombinant enzyme, at pH 4.0 and 30°C) [Sygmund 2012]; 54.8 mM-1 s-1 for D-glucose (using ferrocenium ion as cosubstrate, recombinant enzyme, at pH 8.5 and 30°C) [Sygmund 2012]; 57.5 mM-1 s-1 for 1,4-benzoquinone (native enzyme, at pH 3.0 and 30°C) [Sygmund 2012]; 57.5 mM-1 s-1 for D-glucose (using ferrocenium ion as cosubstrate, native enzyme, at pH 8.5 and 30°C) [Sygmund 2012]; 62.1 mM-1 s-1 for L-arabinose (using ferrocenium ion as cosubstrate, native enzyme, at pH 8.5 and 30°C) [Sygmund 2012]; 70.8 mM-1 s-1 for L-arabinose (using ferrocenium ion as cosubstrate, recombinant enzyme, at pH 8.5 and 30°C) [Sygmund 2012]; 802 mM-1 s-1 for ferrocenium ion (native enzyme, at pH 8.5 and 30°C) [Sygmund 2012]; 812 mM-1 s-1 for ferrocenium ion (recombinant enzyme, at pH 8.5 and 30°C) [Sygmund 2012]; 0.0913 mM-1 s-1 for lactose (isoform PDH2, with ferrocenium ion as cosubstrate, at pH 7.5 and 30°C) [Graf 2017]; 0.106 mM-1 s-1 for maltotriose (isoform PDH3, with ferrocenium ion as cosubstrate, at pH 7.5 and 30°C) [Graf 2017]; 0.188 mM-1 s-1 for D-mannose (isoform PDH3, with ferrocenium ion as cosubstrate, at pH 7.5 and 30°C) [Graf 2017]; 0.195 mM-1 s-1 for D-allose (isoform PDH3, with ferrocenium ion as cosubstrate, at pH 7.5 and 30°C) [Graf 2017]; 0.216 mM-1 s-1 for maltose (isoform PDH3, with ferrocenium ion as cosubstrate, at pH 7.5 and 30°C) [Graf 2017]; 0.282 mM-1 s-1 for D-mannose (isoform PDH1, with ferrocenium ion as cosubstrate, at pH 7.5 and 30°C) [Graf 2017]; 0.32 mM-1 s-1 for lactose (isoform PDH3, with ferrocenium ion as cosubstrate, at pH 7.5 and 30°C) [Graf 2017]; 0.356 mM-1 s-1 for D-allose (isoform PDH2, with ferrocenium ion as cosubstrate, at pH 7.5 and 30°C) [Graf 2017]; 0.388 mM-1 s-1 for maltotriose (isoform PDH2, with ferrocenium ion as cosubstrate, at pH 7.5 and 30°C) [Graf 2017]; 0.439 mM-1 s-1 for lactose (isoform PDH1, with ferrocenium ion as cosubstrate, at pH 7.5 and 30°C) [Graf 2017]; 0.574 mM-1 s-1 for maltotriose (isoform PDH1, with ferrocenium ion as cosubstrate, at pH 7.5 and 30°C) [Graf 2017]; 0.65 mM-1 s-1 for D-galactose (isoform PDH3, with ferrocenium ion as cosubstrate, at pH 7.5 and 30°C) [Graf 2017]; 0.658 mM-1 s-1 for maltose (isoform PDH2, with ferrocenium ion as cosubstrate, at pH 7.5 and 30°C) [Graf 2017]; 1.01 mM-1 s-1 for D-allose (isoform PDH1, with ferrocenium ion as cosubstrate, at pH 7.5 and 30°C) [Graf 2017]
kcat/KM in Leucoagaricus meleagris: 1.05 mM-1 s-1 for methyl-alpha-D-glucopyranoside (isoform PDH3, with ferrocenium ion as cosubstrate, at pH 7.5 and 30°C) [Graf 2017]; 1.89 mM-1 s-1 for 1,4-benzoquinone (isoform PDH3, with D-glucose as cosubstrate, at pH 4.0 and 30°C) [Graf 2017]; 2.48 mM-1 s-1 for D-glucose (isoform PDH3, with ferrocenium ion as cosubstrate, at pH 7.5 and 30°C) [Graf 2017]; 3.12 mM-1 s-1 for D-mannose (isoform PDH2, with ferrocenium ion as cosubstrate, at pH 7.5 and 30°C) [Graf 2017]; 3.16 mM-1 s-1 for D-xylose (isoform PDH3, with ferrocenium ion as cosubstrate, at pH 7.5 and 30°C) [Graf 2017]; 3.41 mM-1 s-1 for D-galactose (isoform PDH2, with ferrocenium ion as cosubstrate, at pH 7.5 and 30°C) [Graf 2017]; 4.34 mM-1 s-1 for maltose (isoform PDH1, with ferrocenium ion as cosubstrate, at pH 7.5 and 30°C) [Graf 2017]; 8.59 mM-1 s-1 for D-xylose (isoform PDH2, with ferrocenium ion as cosubstrate, at pH 7.5 and 30°C) [Graf 2017]; 21.5 mM-1 s-1 for D-xylose (isoform PDH1, with ferrocenium ion as cosubstrate, at pH 7.5 and 30°C) [Graf 2017]; 38.9 mM-1 s-1 for 2,2'-azino-bis[3-ethylbenzothiazoline]-6-sulfonic acid (isoform PDH2, with D-glucose as cosubstrate, at pH 4.0 and 30°C) [Graf 2017]; 42.5 mM-1 s-1 for methyl-alpha-D-glucopyranoside (isoform PDH2, with ferrocenium ion as cosubstrate, at pH 7.5 and 30°C) [Graf 2017]; 47.4 mM-1 s-1 for 1,4-benzoquinone (isoform PDH1, with D-glucose as cosubstrate, at pH 4.0 and 30°C) [Graf 2017]; 51.5 mM-1 s-1 for D-glucose (isoform PDH1, with ferrocenium ion as cosubstrate, at pH 7.5 and 30°C) [Graf 2017]; 53.6 mM-1 s-1 for D-galactose (isoform PDH1, with ferrocenium ion as cosubstrate, at pH 7.5 and 30°C) [Graf 2017]; 62.9 mM-1 s-1 for methyl-alpha-D-glucopyranoside (isoform PDH1, with ferrocenium ion as cosubstrate, at pH 7.5 and 30°C) [Graf 2017]; 67.4 mM-1 s-1 for D-glucose (isoform PDH2, with ferrocenium ion as cosubstrate, at pH 7.5 and 30°C) [Graf 2017]; 94.6 mM-1 s-1 for 2,2'-azino-bis[3-ethylbenzothiazoline]-6-sulfonic acid (isoform PDH1, with D-glucose as cosubstrate, at pH 4.0 and 30°C) [Graf 2017]; 532 mM-1 s-1 for 2,2'-azino-bis[3-ethylbenzothiazoline]-6-sulfonic acid (isoform PDH3, with D-glucose as cosubstrate, at pH 4.0 and 30°C) [Graf 2017]; 780 mM-1 s-1 for 1,4-benzoquinone (isoform PDH2, with D-glucose as cosubstrate, at pH 4.0 and 30°C) [Graf 2017]; 812 mM-1 s-1 for ferricenium ion (isoform PDH1, with D-glucose as cosubstrate, at pH 4.0 and 30°C) [Graf 2017]; 986 mM-1 s-1 for ferricenium ion (isoform PDH3, with D-glucose as cosubstrate, at pH 4.0 and 30°C) [Graf 2017]
kcat/KM in Leucoagaricus meleagris: 2400 mM-1 s-1 for ferricenium ion (isoform PDH2, at pH 8.5 and 30°C) [Graf 2017]; 0.1 mM-1 s-1 for lactose (mutant enzyme H103Y, with ferrocenium ion as cosubstrate, at pH 8.5 and 30°C) [Krondorfer 2014b]; 0.32 mM-1 s-1 for lactose (wild type enzyme, with ferrocenium ion as cosubstrate, at pH 8.5 and 30°C) [Krondorfer 2014b]; 4 mM-1 s-1 for 1,4-benzoquinone (mutant enzyme H103Y, with D-glucose as cosubstrate, at pH 4.0 and 30°C) [Krondorfer 2014b]; 5.5 mM-1 s-1 for D-galactose (mutant enzyme H103Y, with ferrocenium ion as cosubstrate, at pH 8.5 and 30°C) [Krondorfer 2014b]; 7.1 mM-1 s-1 for D-glucose (mutant enzyme H103Y, with ferrocenium ion as cosubstrate, at pH 8.5 and 30°C) [Krondorfer 2014b]; 44.2 mM-1 s-1 for D-galactose (wild type enzyme, with ferrocenium ion as cosubstrate, at pH 8.5 and 30°C) [Krondorfer 2014b]; 47.4 mM-1 s-1 for 1,4-benzoquinone (wild type enzyme, with D-glucose as cosubstrate, at pH 4.0 and 30°C) [Krondorfer 2014b]; 54.8 mM-1 s-1 for D-glucose (wild type enzyme, with ferrocenium ion as cosubstrate, at pH 8.5 and 30°C) [Krondorfer 2014b]; 140 mM-1 s-1 for 2,6-dichlorophenolindophenol (mutant enzyme H103Y, with D-glucose as cosubstrate, at pH 4.0 and 30°C) [Krondorfer 2014b]; 260 mM-1 s-1 for ferrocenium ion (mutant enzyme H103Y, with D-glucose as cosubstrate, at pH 8.5 and 30°C) [Krondorfer 2014b]; 290.7 mM-1 s-1 for 2,6-dichlorophenolindophenol (wild type enzyme, with D-glucose as cosubstrate, at pH 4.0 and 30°C) [Krondorfer 2014b]; 812.5 mM-1 s-1 for ferrocenium ion (wild type enzyme, with D-glucose as cosubstrate, at pH 8.5 and 30°C) [Krondorfer 2014b]

References:
[Peterbauer 2009] Peterbauer, C.; Volc, J. Pyranose dehydrogenases: biochemical features and perspectives of technological applications (2009), Appl. Microbiol. Biotechnol., 146, 491-499.
[Pisanelli 2010] Pisanelli, I.; Kujawa, M.; Gschnitzer, D.; Spadiut, O.; Seiboth, B.; Peterbauer, C. Heterologous expression of an Agaricus meleagris pyranose dehydrogenase-encoding gene in Aspergillus spp. and characterization of the recombinant enzyme (2010), Appl. Microbiol. Biotechnol., 86, 599-606.
[Peterbauer 2010] Peterbauer, C.; Volc, J. Pyranose dehydrogenases: Biochemical features and perspectives of technological applications (2010), Appl. Microbiol. Biotechnol., 85, 837-848.
[Sygmund 2012] Sygmund, C.; Gutmann, A.; Krondorfer, I.; Kujawa, M.; Glieder, A.; Pscheidt, B.; Haltrich, D.; Peterbauer, C.; Kittl, R. Simple and efficient expression of Agaricus meleagris pyranose dehydrogenase in Pichia pastoris (2012), Appl. Microbiol. Biotechnol., 94, 695-704.
[Graf 2017] Graf, M.M.; Weber, S.; Kracher, D.; Kittl, R.; Sygmund, C.; Ludwig, R.; Peterbauer, C.; Haltrich, D. Characterization of three pyranose dehydrogenase isoforms from the litter-decomposing basidiomycete Leucoagaricus meleagris (syn. Agaricus meleagris) (2017), Appl. Microbiol. Biotechnol., 101, 2879-2891.
[Gonaus 2017] Gonaus, C.; Maresch, D.; Schropp, K.; O Conghaile, P.; Leech, D.; Gorton, L.; Peterbauer, C.K. Analysis of Agaricus meleagris pyranose dehydrogenase N-glycosylation sites and performance of partially non-glycosylated enzymes (2017), Enzyme Microb. Technol., 99, 57-66.
[Krondorfer 2014b] Krondorfer, I.; Lipp, K.; Brugger, D.; Staudigl, P.; Sygmund, C.; Haltrich, D.; Peterbauer, C.K. Engineering of pyranose dehydrogenase for increased oxygen reactivity (2014), PLoS ONE, 9, e91145.